# neutral amino acid transport system substrate-binding protein
KEGG ortholog K11954
Symbol: natB

[Pathways]
- ABC transporters (map02010)

[Functional classification]
- KEGG Orthology (KO) > Brite Hierarchies > Protein families: signaling and cellular processes > Transporters
- Transporters > ABC transporters, prokaryotic type > Phosphate and amino acid transporters > Neutral amino acid transporter

[Genes in model organisms]
- Synechocystis sp. PCC 6803: natB

[Cross-references]
- COG: COG0683
- TC: 3.A.1.4.2 3.A.1.4.6

[References]
- Quintero MJ et al. Identification of genes encoding amino acid permeases by inactivation of selected ORFs from the Synechocystis genomic sequence. Genome Res 11:2034-40 (2001) doi:10.1101/gr.196301
- Picossi S et al. ABC-type neutral amino acid permease N-I is required for optimal diazotrophic growth and is repressed in the heterocysts of Anabaena sp. strain PCC 7120. Mol Microbiol 57:1582-92 (2005) doi:10.1111/j.1365-2958.2005.04791.x
